Reactions and enzymes of one metabolic pathway
1. a primary alcohol + NAD+ = an aldehyde + NADH + H+
   enzyme: alcohol dehydrogenase (EC 1.1.1.1) [Homo sapiens ADH1A, ADH1B, ADH1C, ADH6, ADH7, ADH5; Mus musculus Adh1, Adh7, Adh5; Saccharomyces cerevisiae S288C ADH1, ADH2, ADH3, ADH4, ADH5, SFA1; Escherichia coli K-12 yiaY, adhE, adhP, eutG, frmA; Arabidopsis thaliana ADH1, At1g22430, At1g22440, At1g32780, At1g64710, At4g22110, At5g24760, At5g42250, ADH2]; L-threonine 3-dehydrogenase (EC 1.1.1.103) [Mus musculus Tdh; Escherichia coli K-12 yiaY, tdh; Bacillus subtilis subsp. subtilis str. 168 tdh]; D-arabinitol 4-dehydrogenase (EC 1.1.1.11); L-iditol 2-dehydrogenase (EC 1.1.1.14) [Homo sapiens SORD; Mus musculus Sord; Bacillus subtilis subsp. subtilis str. 168 gutB]; mannitol-1-phosphate 5-dehydrogenase (EC 1.1.1.17) [Escherichia coli K-12 mtlD; Bacillus subtilis subsp. subtilis str. 168 mtlD]; carbonyl reductase (NADPH) (EC 1.1.1.184) [Homo sapiens CBR1, CBR3, DHRS4; Mus musculus Cbr1, Cbr2, Cbr3, Dhrs4]; long-chain-alcohol dehydrogenase (EC 1.1.1.192); alcohol dehydrogenase (NADP+) (EC 1.1.1.2) [Homo sapiens AKR1A1, AKR7A3; Mus musculus Akr1a1; Saccharomyces cerevisiae S288C ADH6, ADH7, YPR1; Escherichia coli K-12 ahr, dkgA, dkgB, gpr, yahK, yeaE, yqhD]; 1,3-propanediol dehydrogenase (EC 1.1.1.202); aldose reductase (EC 1.1.1.21) [Homo sapiens AKR1B1; Mus musculus Akr1b7, Akr1b8, Akr1b1; Saccharomyces cerevisiae S288C GRE3]; methanol dehydrogenase (EC 1.1.1.244); cyclohexanol dehydrogenase (EC 1.1.1.245); 3-methylbutanal reductase (EC 1.1.1.265) [Saccharomyces cerevisiae S288C GRE2]; S-(hydroxymethyl)glutathione dehydrogenase (EC 1.1.1.284) [Homo sapiens ADH5; Mus musculus Adh5; Saccharomyces cerevisiae S288C SFA1; Escherichia coli K-12 frmA; Arabidopsis thaliana ADH2]; S-(hydroxymethyl)mycothiol dehydrogenase (EC 1.1.1.306); (R,R)-butanediol dehydrogenase (EC 1.1.1.4) [Homo sapiens SORD; Saccharomyces cerevisiae S288C BDH1; Bacillus subtilis subsp. subtilis str. 168 bdhA]; D-xylose reductase (NADPH) (EC 1.1.1.431) [Saccharomyces cerevisiae S288C GRE3]; glycerol dehydrogenase (EC 1.1.1.6) [Escherichia coli K-12 gldA]; alcohol dehydrogenase [NAD(P)+] (EC 1.1.1.71) [Homo sapiens CBR1; Mus musculus Cbr1]; octanol dehydrogenase (EC 1.1.1.73); lactaldehyde reductase (EC 1.1.1.77) [Escherichia coli K-12 fucO]; methylglyoxal reductase (NADH) (EC 1.1.1.78) [Saccharomyces cerevisiae S288C ADH1]; isopropanol dehydrogenase (NADP+) (EC 1.1.1.80); (R)-specific secondary alcohol dehydrogenase (NADH) (EC 1.1.1.B4)
   note: general reaction   NADP+ (ec 1.1.1.71, see R00625); NADP+ (ec 1.1.1.71, see R00746); natural substrates
   ids: KEGG R00623,R00754,R07326; MetaCyc ALCOHOL-DEHYDROG-GENERIC-RXN,ALCOHOL-DEHYDROG-RXN,ALCOHOL-DEHYDROGENASE-NADP+-RXN_WOP; SABIO-RK 597; BRENDA BR29164,BS139564,BS405084
2. pyruvic acid = acetaldehyde + CO2
   enzyme: pyruvate decarboxylase (EC 4.1.1.1) [Arabidopsis thaliana PDC1, PDC2, PDC3, PDC4]; benzoylformate decarboxylase (EC 4.1.1.7); branched-chain-2-oxoacid decarboxylase (EC 4.1.1.72) [Saccharomyces cerevisiae S288C ARO10, PDC1, PDC5, PDC6, THI3]; indolepyruvate decarboxylase (EC 4.1.1.74) [Saccharomyces cerevisiae S288C ARO10, PDC1, PDC5, PDC6]; phosphonopyruvate decarboxylase (EC 4.1.1.82)
   note: TPP-dependent enzymatic reaction (see R00014+R00755); natural substrates
   ids: KEGG R00224; MetaCyc RXN-6161; SABIO-RK 596; BRENDA BS1601
Gene names in square brackets are Swiss-Prot proteins with that EC number.

Pathway: pyruvate fermentation to ethanol II (MetaCyc pathway; reactions matched in BKMS-react)